Reactions and enzymes of one metabolic pathway
- no enzyme assigned: [HMP-P synthase]-(PLP-imine)-L-lysine + [an HMP-P synthase]-L-histidine + H2O + Fe3+ = 4-amino-2-methyl-5-(phosphooxymethyl)pyrimidine + [HMP-P synthase]-3-(2-hydroxyacetyl)-L-alanine + 3-oxopropanoate + Fe2+ + H+ + [HMP-P synthase]-L-lysine
   note: natural substrates, protein
   ids: MetaCyc RXN3O-3797
- hydroxymethylpyrimidine kinase (EC 2.7.1.49) [Saccharomyces cerevisiae S288C THI20, THI21; Escherichia coli K-12 thiD; Arabidopsis thaliana TH1; Bacillus subtilis subsp. subtilis str. 168 thiD]; phosphooxymethylpyrimidine kinase (EC 2.7.4.7) [Saccharomyces cerevisiae S288C THI20, THI21; Escherichia coli K-12 thiD; Bacillus subtilis subsp. subtilis str. 168 thiD]: ATP + 4-amino-2-methyl-5-(phosphooxymethyl)pyrimidine = ADP + 4-amino-2-methyl-5-(diphosphooxymethyl)pyrimidine
   note: natural substrates
   ids: KEGG R04509; MetaCyc PYRIMSYN3-RXN; BRENDA BR48075
- no enzyme assigned: pyridoxal 5'-phosphate + [HMP-P synthase]-L-lysine = [HMP-P synthase]-(PLP-imine)-L-lysine + H2O + H+
   note: natural substrates, protein
   ids: MetaCyc RXN3O-9962
- alcohol dehydrogenase (NADP+) (EC 1.1.1.2) [Homo sapiens AKR1A1, AKR7A3; Mus musculus Akr1a1; Saccharomyces cerevisiae S288C ADH6, ADH7, YPR1; Escherichia coli K-12 ahr, dkgA, dkgB, gpr, yahK, yeaE, yqhD]; pyridoxine 4-dehydrogenase (EC 1.1.1.65) [Saccharomyces cerevisiae S288C YPR127W; Escherichia coli K-12 pdxI; Arabidopsis thaliana PLR1]: pyridoxine + NADP+ = pyridoxal + NADPH + H+
   note: natural substrates
   ids: KEGG R01708; MetaCyc PYRIDOXINE-4-DEHYDROGENASE-RXN; SABIO-RK 1820; BRENDA BR29329
- pyridoxal kinase (EC 2.7.1.35) [Homo sapiens PDXK; Mus musculus Pdxk; Saccharomyces cerevisiae S288C BUD16, BUD17; Escherichia coli K-12 pdxK, pdxY; Arabidopsis thaliana PK; Bacillus subtilis subsp. subtilis str. 168 pdxK]: ATP + pyridoxal = ADP + pyridoxal 5'-phosphate
   note: natural substrates
   ids: KEGG R00174; MetaCyc PYRIDOXKIN-RXN; SABIO-RK 729; BRENDA BR47774
- pyridoxal 5'-phosphate synthase (EC 1.4.3.5) [Homo sapiens PNPO; Mus musculus Pnpo; Saccharomyces cerevisiae S288C PDX3; Escherichia coli K-12 pdxH; Arabidopsis thaliana PPOX1, PPOX2]: pyridoxine 5'-phosphate + O2 = pyridoxal 5'-phosphate + H2O2
   note: natural substrates
   ids: KEGG R00278; MetaCyc PNPOXI-RXN; SABIO-RK 778; BRENDA BR48819
- pyridoxal kinase (EC 2.7.1.35) [Homo sapiens PDXK; Mus musculus Pdxk; Saccharomyces cerevisiae S288C BUD16, BUD17; Escherichia coli K-12 pdxK, pdxY; Arabidopsis thaliana PK; Bacillus subtilis subsp. subtilis str. 168 pdxK]; hydroxymethylpyrimidine kinase (EC 2.7.1.49) [Saccharomyces cerevisiae S288C THI20, THI21; Escherichia coli K-12 thiD; Arabidopsis thaliana TH1; Bacillus subtilis subsp. subtilis str. 168 thiD]: ATP + pyridoxine = ADP + pyridoxine 5'-phosphate
   note: natural substrates
   ids: KEGG R01909; MetaCyc PNKIN-RXN; SABIO-RK 1963; BRENDA BS357525
- no enzyme assigned: pyridoxine + H+ = pyridoxine + H+
   note: natural substrates
   ids: MetaCyc RXN3O-9919
Gene names in square brackets are Swiss-Prot proteins with that EC number.

Pathway: 4-amino-2-methyl-5-diphosphomethylpyrimidine biosynthesis II (MetaCyc pathway; reactions matched in BKMS-react)